Curated chemical-gene interactions, Comparative Toxicogenomics Database
Organism: Rattus norvegicus

Interactions in context:
- ATP8B1 protein results in increased transport of the compound (PMID 11584374)
- Calcium inhibits the reaction [ATP8B1 protein results in increased transport of the compound] (PMID 11584374)
- Ethylmaleimide inhibits the reaction [ATP8B1 protein results in increased transport of the compound] (PMID 11584374)
- Sodium Azide inhibits the reaction [ATP8B1 protein results in increased transport of the compound] (PMID 11584374)
- Vanadates inhibits the reaction [ATP8B1 protein results in increased transport of the compound] (PMID 11584374)
- [1,2-dilauroylphosphatidylcholine co-treated with 1,2-oleoylphosphatidylcholine co-treated with the compound co-treated with Sodium Cholate] results in increased activity of CYP3A2 protein (PMID 1627548)
- [Tretinoin co-treated with the compound] results in decreased activity of PRKCA protein (PMID 16114872)

Effects on cell and tissue processes:
- the compound affects the reaction [Deferoxamine results in increased histamine secretion mediated by immunoglobulin], in Peritoneum, Mast Cells (PMID 6188682)
- the compound results in increased histamine secretion mediated by immunoglobulin, in Mast Cells (PMID 6182749)
- Theophylline inhibits the reaction [the compound results in increased histamine secretion mediated by immunoglobulin], in Mast Cells (PMID 6182749)
- [[Aluminum Chloride co-treated with Galactose] affects lipid metabolic process] which affects the abundance of the compound, in Hippocampus (PMID 36683009)
- [bisphenol A affects lipid metabolic process] which results in increased abundance of the compound, in Liver (PMID 36597173)
- cyanidin-3-O-beta-glucopyranoside inhibits the reaction [[bisphenol A affects lipid metabolic process] which results in increased abundance of the compound], in Liver (PMID 36597173)
- [Lead results in increased plasma membrane phospholipid scrambling] which affects the localization of the compound, in Erythrocytes (PMID 21482638)
- [4-(N-methyl-N-nitrosamino)-1-(3-pyridyl)-1-butanone results in increased positive regulation of phospholipase A2 activity] which results in decreased abundance of the compound, in Lung (PMID 24835565)
- [N'-nitrosonornicotine results in increased positive regulation of phospholipase A2 activity] which results in decreased abundance of the compound, in Lung (PMID 24835565)

Compound: Phosphatidylserines (MeSH D010718)
